Phosphatidylethanolamine biosynthesis in Acidobacterium capsulatum (strain ATCC 51196 / DSM 11244 / BCRC 80197 / JCM 7670 / NBRC 15755 / NCIMB 13165 / 161)

Class: Phospholipid metabolism

Sub-pathway: phosphatidylethanolamine from CDP-diacylglycerol
Step 2 of 2: Phosphatidylserine decarboxylase proenzyme, gene psd (ACP_1018), UniProt C1F3M6, EC 4.1.1.65
  a 1,2-diacyl-sn-glycero-3-phospho-L-serine + H(+) = a 1,2-diacyl-sn-glycero-3-phosphoethanolamine + CO2 [RHEA:20828]
  Cofactors: pyruvate
  Location: Cell membrane; Peripheral membrane protein
  Evidence for the pathway: by sequence model
